Regulated operon: ywaA
Organism: Bacillus subtilis 168
Source: DBTBS 4.1

Genes
Genes Synonyms Direction Genome position Function COG ID
ywaA ipa-0r + 3957391..3958482 COG0115EH

Operon evidence: Northern blotting (1.3 kb transcript); downstream genes are on the opposite strand
Reference: Yoshida K, et al. (2000), Presecan E, et al. (1997)

Promoters

No Data

Terminator

Terminator sequence Absolute position Position from stop codon Free energy [kcal/mol] Downstream of
AAAAAGCCGGCCCATTACAGGCCGGCTTTTTTTACGCTTCA
     >>>>>>>       <<<<<<<
3958490..3958510
8..28
-16.2
ywaA
